G-protein coupled receptor 62 (gene GPR62, UniProt Q80UC6, HMDBP13669)

Organism: Mus musculus
Specific function: Orphan G-protein coupled receptor. Constitutively activates the G(q/11)/inositol phosphate and the G(s)-alpha/cAMP signaling pathways (PubMed:28912303). Has spontaneous activity for beta-arrestin recruitment (By similarity). Shows a reciprocal regulatory interaction with the melatonin receptor MTNR1B most likely through receptor heteromerization (By similarity).
Domains: 7tm_1 (PF00001)

Gene Ontology:
Biological process: positive regulation of cAMP-mediated signaling; inositol phosphate-mediated signaling; G-protein coupled receptor signaling pathway
Cellular component: plasma membrane; endosome membrane; receptor complex; endosome; integral to membrane
Molecular function: G protein-coupled receptor activity; arrestin family protein binding; identical protein binding

References:
PMID 16141072, PMID 19468303, PMID 12679517, PMID 28912303